Reaction: H2O + 1-Phosphatidyl-1D-myo-inositol 3,4-bisphosphate <-> Phosphate + 1-Phosphatidyl-1D-myo-inositol 4-phosphate (SABIO-RK)